dTDP-3-amino-3,6-dideoxy-D-glucose (cpd08722) in ModelSEED biochemistry

formula C16H26N3O14P2, charge -1, mass 546.0; SMILES Cc1cn([C@H]2C[C@H](O)[C@@H](COP(=O)([O-])OP(=O)([O-])O[C@H]3O[C@H](C)[C@@H](O)[C@H]([NH3+])[C@H]3O)O2)c(=O)[nH]c1=O; InChIKey KVYJLJOGNUNRJK-HALQBZCBSA-M

Synonyms: dTDP-3-amino-3,6-dideoxy-alpha-D-glucose; dTDP-3-azaniumyl-3,6-dideoxy-alpha-D-glucopyranose anion; dTDP-3-azaniumyl-3,6-dideoxy-alpha-D-glucopyranose(1-); dTDP-3-azaniumyl-3,6-dideoxy-alpha-D-glucose anion; thymidine 5'-[3-(3-azaniumyl-3,6-dideoxy-alpha-D-glucopyranosyl) diphosphate]

KEGG C11925; ChEBI 63265

Formed in:
- L-Glutamate + dTDP-3-oxo-6-deoxy-D-glucose <=> 2-Oxoglutarate + dTDP-3-amino-3,6-dideoxy-D-glucose (rxn04285, EC 2.6.1.89)
- L-Glutamate + dTDP-3-oxo-6-deoxy-alpha-D-glucose <=> 2-Oxoglutarate + dTDP-3-amino-3,6-dideoxy-D-glucose (rxn39717)
Consumed in:
- 2 S-Adenosyl-L-methionine + dTDP-3-amino-3,6-dideoxy-D-glucose <=> 2 S-Adenosyl-homocysteine + 2 H+ + dTDP-D-mycaminose (rxn04301, EC 2.1.1.235)